Candidate Homo sapiens genes, from OCR of the figure and alias matching: PIM1, PIM2, PIM3, ARF1, ARF1P1, BUB3, EP300, TGFB1, GLI2, ATP5F1A, PRKDC, ATR, ANTXR1, MMAB, SERPINA2, GSK3B, ATM, SMAD4, KITLG, MPEG1, TP53, TP63, TP73, MAPK1, MAPK3, MAPK11, MAPK12, MAPK13, MAPK14, MAPK8, MAPK9, MAPK10, YWHAB, YWHAE, YWHAG, YWHAQ, CHEK2, APC, PROC, YWHAZ, CCND2, ELK3, EPHB1, SLC6A2, CCNB1, CCNH, CCNA1, CDK6, C6, ABL1, C1QA, C1QB, C1QC, C1R, C1S, LRWD1, HDAC1, HDAC2, HDAC7, HDAC9, HDAC3, HDAC4, HDAC8, E2F1, UBE2L3, F2, MEN1, TFDP1, TFDP2, C7, DBF4, WARS1, SMC1A, SMAD3, YWHAH, LAT, ORC3, SPNS1, C3, ONECUT3, E2F4

Caption: WikiPathways representation of A) cell cycle; B) DNA replication pathways. Visualization of changes in gene expression after 1,25(OH)2D treatment in THP-1 cells. Log2 fold changes are shown as a gradient from blue (downregulated) to red (upregulated) over white (unchanged). Adjusted p-values < 0.05 are shown in green.
Paper: Pathway analysis of transcriptomic data shows immunometabolic effects of vitamin D. Amadeo Muñoz Garcia, et al. J Mol Endocrinol. ;60(2):95-108. PMC5850959, F7a
Pathway figure: Transcriptomic data shows immunometabolic effects of vitamin D
